PDIA6 (Homo sapiens): relations recorded in Comparative Toxicogenomics Database
Pathway Commons computed the links between genes from records about chemicals. Many just mean that two genes share a chemical or a treatment in the cited papers.

PDIA6 has its state changed by FLOT1 [PMID 22669515, 25895662]; FLOT2 [PMID 22669515, 25895662]; OGA.
PDIA6 is affected by 17beta-hydroxy-17-methylestra-4,9,11-trien-3-one [PMID 17152098]; 17beta-hydroxy-5alpha-androstan-3-one [PMID 29581250]; 2-methylcholine [PMID 21179406]; 4,4'-sulfonyldiphenol [PMID 34186270]; Aflatoxin B2 alpha [PMID 30157460]; Bisphenol B [PMID 34186270]; CGP 52608 [PMID 28238834]; Cuprizon [PMID 34122009]; Enterolactone [PMID 19167446]; FR900359 [PMID 37730182]; N(alpha)-methyl-L-tryptophan [PMID 31054353]; Resveratrol [PMID 23557933]; aflatoxin B1 [PMID 27153756]; antimycin A [PMID 33512557]; aristolochic acid A [PMID 33212167]; atrazine [PMID 22378314, 31315571]; benzatropine [PMID 34122009]; benzo[a]pyrene [PMID 17879257, 21839799, 22228805, 30157460]; bisphenol A [PMID 31601247, 34186270, 35999755]; bisphenol F [PMID 34186270]; cadmium dichloride [PMID 24527689, 26220685]; cannabidiol [PMID 34122009]; cobalt dichloride [PMID 19320972, 19376846]; copper(II) oxide [PMID 25470785]; copper(II) sulfate [PMID 19549813].
PDIA6 is affected by coumestrol [PMID 19167446]; cyclosporin A [PMID 20106945, 21163907, 23308384, 23830897, 25270620, 27989131]; doxorubicin [PMID 29803840, 30261314]; enzyme inhibitor [PMID 23301498]; ethyl methanesulfonate [PMID 23649840]; fenpyroximate [PMID 33512557]; formaldehyde [PMID 23649840]; fulvestrant [PMID 31601247]; graphite [PMID 22157353]; ivermectin [PMID 32959892]; methyl methanesulfonate [PMID 23649840]; picoxystrobin [PMID 33512557]; pyrimidifen [PMID 33512557]; ribonucleotide; silicon dioxide [PMID 25895662]; sodium arsenite [PMID 21925251, 28595984, 34032870, 36209798]; sodium dichromate [PMID 17685462, 22561333]; thapsigargin [PMID 22378314, 29453283, 35544339]; triphenyltin analog [PMID 31634547]; tunicamycin [PMID 17127020, 22378314, 29453283, 36586010]; valproic acid [PMID 23179753, 25979313, 29154799].
PDIA6 is in a complex with RORA.